MNXR121109: reaction in the MetaNetX namespace

Reaction: a [PqsC protein]-L-cysteine (MNXM1089809) + 2-(hydroxylamino)benzoyloctanoate (MNXM1368566) + CO2 (MNXM13) = 2-(hydroxylamino)benzoylacetate (MNXM163649) + S-octanoyl-L-cysteine residue (MNXM163744) + H(+) (MNXM1)
Mass and charge balanced.

The same reaction in each source database:
- MetaCyc RXN-17713: 2-(hydroxylamino)benzoylacetate + a [PqsC protein]-S-octanoyl-L-cysteine + H+ => 2-(hydroxylamino)benzoyloctanoate + a [PqsC protein]-L-cysteine + CO2
